Relations of Homo sapiens SLC25A53 in Comparative Toxicogenomics Database, through Pathway Commons
This database curates links between chemicals and genes. Its gene-to-gene pairs are inferred by rule, often only because both genes are linked to the same chemical, so the cited papers may not show a direct effect.

SLC25A53 has its expression controlled by NOG [PMID 27188386].
SLC25A53 is affected by aflatoxin B1 [PMID 27153756]; benzo[a]pyrene [PMID 27901495]; dorsomorphin [PMID 27188386]; ketoconazole [PMID 36621641]; mercury dibromide [PMID 26272509, 27188386]; methyl methanesulfonate [PMID 23649840]; panobinostat [PMID 26272509, 27188386]; phenylmercury acetate [PMID 26272509, 27188386]; urethane [PMID 28818685]; valproic acid [PMID 23179753, 26272509, 27188386, 29154799].